One subsystem of Curated model of A. baumannii AYE (BioModels MODEL2406250007), a genome-scale metabolic model of Acinetobacter baumannii AYE: 1 reaction and 24 genes.

1. TETDECACID
   ATP + 7 Coenzyme A + 6 Flavin adenine dinucleotide oxidized + 6 Nicotinamide adenine dinucleotide + Tetradecanoic acid → 7 Acetyl-CoA + AMP + 6 Flavin adenine dinucleotide reduced + 6 Nicotinamide adenine dinucleotide - reduced + Diphosphate  (cytosol)
   Genes: ((ABAYE_RS13165 or ABAYE_RS18250) and ABAYE_RS06170 and (ABAYE_RS02695 or ABAYE_RS06455 or ABAYE_RS13170) and (ABAYE_RS07455 or ABAYE_RS12385 or ABAYE_RS17245) and (ABAYE_RS02955 or ABAYE_RS05085 or ABAYE_RS10550 or ABAYE_RS11580 or ABAYE_RS11650 or ABAYE_RS11685 or ABAYE_RS11945 or ABAYE_RS11950 or ABAYE_RS13155 or ABAYE_RS14225 or ABAYE_RS15890 or ABAYE_RS17245 or ABAYE_RS18685 or ABAYE_RS18690) and ABAYE_RS15425 and ABAYE_RS17250) or (ABAYE_RS15425 and (ABAYE_RS12385 or ABAYE_RS07455 or ABAYE_RS17245) and ABAYE_RS06170 and (ABAYE_RS13165 or ABAYE_RS18250) and (ABAYE_RS06455 or ABAYE_RS02695 or ABAYE_RS13170) and (ABAYE_RS18685 or ABAYE_RS15890 or ABAYE_RS13155 or ABAYE_RS11945 or ABAYE_RS11650 or ABAYE_RS10550 or ABAYE_RS02955 or ABAYE_RS05085 or ABAYE_RS11580 or ABAYE_RS11685 or ABAYE_RS11950 or ABAYE_RS14225 or ABAYE_RS17245 or ABAYE_RS18690) and ABAYE_RS17250)

Subsystem: Fatty acid metabolism        (tetradecanoic acid; c14:0)